# RALGAPA2 (Ral GTPase activating protein catalytic subunit alpha 2)

Organism: Homo sapiens
Source: PhosphoSitePlus regulatory sites

Modified sites with a known effect (2):
- S486 phosphorylation: SSWGRTYsFTSAMSR | process: carcinogenesis, induced; signaling pathway regulation | note: cell invasion induced | PMID 22580611
- T715 phosphorylation: PMRFRSAtTSGAPGV | function: molecular association, regulation | process: carcinogenesis, induced; signaling pathway regulation | protein binding: 14-3-3 theta (induced) | note: cell invasion induced | PMID 22580611; 23386617

Protein type: GAP; GAP, Ras
UniProt: Q2PPJ7
